Complex: 28S ribosomal subunit, mitochondrial
Species: Homo sapiens
Database: CORUM
Description: With the exception of MRPS12, all proteins of the small ribosomal subunit from ribosomes of Bos taurus were identified in a proteomic approach (PMID:11279123).
Synonyms: Small ribosomal subunit, mitochondrial
Functions: mitochondrial matrix; translation
Purification: inferred by author
Reference: PMID 14681386

Subunits (30):
- MRPS23 (mitochondrial ribosomal protein S23): Small ribosomal subunit protein mS23
- MRPS12 (mitochondrial ribosomal protein S12): Small ribosomal subunit protein uS12m
- MRPS26 (mitochondrial ribosomal protein S26): Small ribosomal subunit protein mS26
- MRPS33 (mitochondrial ribosomal protein S33): Small ribosomal subunit protein mS33
- MRPS18C (mitochondrial ribosomal protein S18C): Small ribosomal subunit protein bS18m
- MRPS25 (mitochondrial ribosomal protein S25): Small ribosomal subunit protein mS25
- MRPS21 (mitochondrial ribosomal protein S21): Small ribosomal subunit protein bS21m
- MRPS28 (mitochondrial ribosomal protein S28): Small ribosomal subunit protein bS1m
- MRPS14 (mitochondrial ribosomal protein S14): Small ribosomal subunit protein uS14m
- MRPS5 (mitochondrial ribosomal protein S5): Small ribosomal subunit protein uS5m
- MRPS15 (mitochondrial ribosomal protein S15): Small ribosomal subunit protein uS15m
- MRPS9 (mitochondrial ribosomal protein S9): Small ribosomal subunit protein uS9m
- MRPS6 (mitochondrial ribosomal protein S6): Small ribosomal subunit protein bS6m
- MRPS11 (mitochondrial ribosomal protein S11): Small ribosomal subunit protein uS11m
- MRPS22 (mitochondrial ribosomal protein S22): Small ribosomal subunit protein mS22
- MRPS2 (mitochondrial ribosomal protein S2): Small ribosomal subunit protein uS2m
- MRPS7 (mitochondrial ribosomal protein S7): Small ribosomal subunit protein uS7m
- MRPS27 (mitochondrial ribosomal protein S27): Small ribosomal subunit protein mS27
- MRPS35 (mitochondrial ribosomal protein S35): Small ribosomal subunit protein mS35
- MRPS18A (mitochondrial ribosomal protein S18A): Large ribosomal subunit protein mL66
- MRPS16 (mitochondrial ribosomal protein S16): Small ribosomal subunit protein bS16m
- MRPS31 (mitochondrial ribosomal protein S31): Small ribosomal subunit protein mS31
- MRPS18B (mitochondrial ribosomal protein S18B): Small ribosomal subunit protein mS40
- DAP3 (death associated protein 3): Small ribosomal subunit protein mS29
- MRPS34 (mitochondrial ribosomal protein S34): Small ribosomal subunit protein mS34
- KGD4 (alpha-ketoglutarate dehydrogenase subunit 4): Alpha-ketoglutarate dehydrogenase component 4
- MRPS10 (mitochondrial ribosomal protein S10): Small ribosomal subunit protein uS10m
- MRPS17 (mitochondrial ribosomal protein S17): Small ribosomal subunit protein uS17m
- MRPS30 (mitochondrial ribosomal protein S30): Large ribosomal subunit protein mL65
- MRPS24 (mitochondrial ribosomal protein S24): Small ribosomal subunit protein uS3m
